PINK1/Parkin signal transduction pathway
Lycium L. flavonoids: extraction, purification, signal transduction pathways, and interactions with intestinal microbiota. Tian Lan, et al. NPJ Sci Food. 2026;10(NA). PMC13076785, F6

PINK1/Parkin signal transduction pathway. Created with PowerPoint

Candidate Homo sapiens genes, from OCR of the figure and alias matching: PINK1, ATG5, TOMM20
